# References for The Encapsulin Protein Cage Charge Tunneling (EPCCT) Family (TC 2.B.126)

Zinelli, R., S. Soni, J.J.L.M. Cornelissen, S. Michel-Souzy, and C.A. Nijhuis. (2023). Charge Transport across Proteins inside Proteins: Tunneling across Encapsulin Protein Cages and the Effect of Cargo Proteins. Biomolecules 13:.